LRRC37A11P (Homo sapiens): relations recorded in Comparative Toxicogenomics Database

LRRC37A11P is affected by O-methyleugenol [PMID 32234424]; benzo[a]pyrene [PMID 21871943, 32234424]; niclosamide [PMID 36318118].